# MAP2K

Organism: Homo sapiens
Source: iPTMnet

Substrates (phosphorylation sites) (1):
- ZFYVE28 (zinc finger FYVE-type containing 28): S586 (UniProt); T870 (UniProt); PMID 19460345
